Organism: Homo sapiens

Regulation collected from pathway and interaction resources:
1. AKT1 (RAC-alpha serine/threonine-protein kinase) activates [this gene product] [PhosphoSite, SIGNOR, iPTMnet; PMID 31534226, 24981175]
2. SRC (Proto-oncogene tyrosine-protein kinase Src) acts on [this gene product] [Kinexus; PMID 11884411, 16186108]
3. FBXL6 (F-box/LRR-repeat protein 6) activates [this gene product] [SIGNOR; PMID 37653031]
4. MYC (Myc proto-oncogene protein) activates [this gene product] [SPIKE; PMID 17093053]
5. VRK2 (Serine/threonine-protein kinase VRK2) activates [this gene product] [SIGNOR; PMID 37653031]
6. AR (Androgen receptor) induces transcription of [this gene product] [ExTRI, HTRIdb; PMID 8807577, 9719026, 20610535]
7. FOXO1 (Forkhead box protein O1) represses transcription of [this gene product] [TFactS; PMID 16492665]
8. KLF4 (Krueppel-like factor 4) induces transcription of [this gene product] [ExTRI, NTNU.Curated; PMID 18469187]
9. NFE2L2 (Nuclear factor erythroid 2-related factor 2) induces transcription of [this gene product] [ReMap, SIGNOR, DoRothEA confidence D; PMID 22789539]
10. PAX6 (Paired box protein Pax-6) induces transcription of [this gene product] [Pavlidis2021; PMID 27818314]
11. hsa-miR-1-3p targets the mRNA of [this gene product] [miRTarBase; PMID 23921124]
12. hsa-miR-206 targets the mRNA of [this gene product] [miRTarBase; PMID 23921124]
13. Phosphorylation at Thr287 by VRK2 [SIGNOR; PMID 37653031]
14. Phosphorylation at Thr382 by AKT1 [PhosphoSite, SIGNOR; PMID 24981175]
15. Phosphorylation at Ser387 by AKT1 [PhosphoSite]
16. Binding partners, no direction known: ATG5 [SPIKE; PMID 20562859]; [this gene product] [HINT, HPRD; PMID 23965678, 31534226, 9357955]

Intercellular roles and location: intracellular
SIGNOR pathways: Pentose phosphate pathway
NetPath pathways: Epidermal growth factor receptor (EGFR)

Target: TKT
Identifier: P29401
Protein name: Transketolase